Multiple pathways for the formation of the Gamma-glutamyl peptides Gamma-glutamyl-valine and Gamma- glutamyl-valyl-glycine in Saccharomyces cerevisiae
Multiple pathways for the formation of the γ-glutamyl peptides γ-glutamyl-valine and γ- glutamyl-valyl-glycine in Saccharomyces cerevisiae. Olga A. Sofyanovich, et al. PLoS One. 2019;14(5):e0216622. PMC6508711, F1

A. Schematic depiction of glutathione biosynthesis. GCL, glutamate-cysteine ligase; GS, glutathione synthetase. B. Synthesis of γ-glutamyl peptides during glutathione degradation. γ-Glutamyltransferase (GGT) transfers γ-glutamyl residues from GSH to amino acids or peptides (X). C. Synthesis of γ-glutamyl peptides as a byproduct of GSH biosynthesis. GCL uses another amino acid (X) instead of cysteine as a substrate and produces a γ-glutamyl dipeptide (γ-Glu-X). Then, GS uses this peptide as a substrate and produces a tripeptide (γ-Glu-X-Gly).
